# 4-Coumaryl alcohol
KEGG compound C02646
Also called: 4-Hydroxycinnamyl alcohol; p-Coumaryl alcohol

Properties
  Formula: C9H10O2
  Exact mass: 150.0681
  Mol weight: 150.17

Reactions
  UDP-glucose + 4-Coumaryl alcohol <=> UDP + 4-Hydroxycinnamyl alcohol 4-D-glucoside (R04005, EC 2.4.1.111)
  4-Hydroxycinnamyl alcohol 4-D-glucoside + H2O <=> 4-Coumaryl alcohol + D-Glucose (R04006, EC 3.2.1.126)
  4-Coumaryl alcohol <=> p-Hydroxyphenyl lignin (R04007, EC 1.11.1.21, 1.11.1.7)
  4-Coumaryl alcohol <=> Caffeyl alcohol (R06580)
  4-Hydroxycinnamyl aldehyde + NADPH + H+ <=> 4-Coumaryl alcohol + NADP+ (R07437, EC 1.1.1.195)
  4-Coumaryl alcohol + Acetyl-CoA <=> Coumaryl acetate + CoA (R10254, EC 2.3.1.-)

Pathways
  Phenylpropanoid biosynthesis (map00940)
  Biosynthesis of phenylpropanoids (map01061)
  Metabolic pathways (map01100)
  Biosynthesis of secondary metabolites (map01110)

Modules
  Monolignol biosynthesis, phenylalanine/tyrosine => monolignol (M00039)

Classification
  Phytochemical compounds > Phenylpropanoids > Monolignols > Paracoumaryl alcohol derivatives
  Secondary metabolites in pathway maps [br08011.html] > Biosynthetic pathways and modules of secondary metabolites

Cross-references
  CAS: 3690-05-9
  PubChem: 5623
  KNApSAcK: C00000613 C00031420
  NIKKAJI: J117.130E
